Olfr497 (MGI:MGI:3030331)
GO-CAM causal activity model. Organism: Mus musculus.

Annotated activities:
- Or5p72 acts causally upstream of or within sensory perception of smell [sequence alignment: PMID 14611657]
- Or5p72 acts causally upstream of or within G protein-coupled receptor signaling pathway [sequence alignment: PMID 14611657]
- Or5p72 has olfactory receptor activity [sequence alignment: PMID 14611657]
Other statements:
- Or5p72 (located in membrane) [sequence alignment: PMID 14611657]